yppD to yppE operon
Bacillus subtilis 168, SubtiWiki

Genes in order:
1. yppD (BSU_22280): unknown
2. yppE (BSU_22270): unknown

Activated by: spo0A
